EC 3.4.14.12: Xaa-Xaa-Pro tripeptidyl-peptidase

Other names: prolyltripeptidyl aminopeptidase; prolyltripeptidyl amino peptidase; prolyl tripeptidyl peptidase; PTP-A; TPP
Class: Hydrolases (EC 3.-.-.-) > Acting on peptide bonds (peptidases) (EC 3.4.-.-) > Dipeptidyl-peptidases and tripeptidyl-peptidases (EC 3.4.14.-)
Reaction catalysed:
- Hydrolysis of Xaa-Xaa-Pro-|-Yaa- releasing the N-terminal tripeptide of a peptide with Pro as the third residue (position P1) and where Yaa is not proline
Comments:
- This cell-surface-associated serine exopeptidase is found in the Gram-negative, anaerobic bacterium Porphyromonas gingivalis, which has been implicated in adult periodontal disease.
- The enzyme releases tripeptides from the free amino terminus of peptides and small proteins, such as interleukin-6.
- The enzyme possesses an absolute requirement for a proline residue at the P1 position but is completely inactivated by a proline residue at the P1' position.
- The size of the peptide does not affect the rate of reaction.

Swiss-Prot proteins (2 in 2 organisms):
- Porphyromonas gingivalis (strain ATCC 33277 / DSM 20709 / CIP 103683 / JCM 12257 / NCTC 11834 / 2561): ptpA (B2RJX3)
- Porphyromonas gingivalis (strain ATCC BAA-308 / W83): ptpA (Q7MUW6)
